Organism: Homo sapiens

Steps, following the curated links (steps without a link are placed after those that make their inputs):

(1) PGP:Mg2+ dimer hydrolyses G3P to glycerol
Equation: G3P + H2O → Glycerol + Pi
Compartment: cytosol
Catalysed by: PGP:Mg2+ dimer, sn-glycerol 3-phosphatase activity (EC 3.1.3.21)
Cytosolic PGP (Glycerol-3-phosphate phosphatase) catalyzes the hydrolysis of G3P (glycerol 3-phosphate) to glycerol and phosphate. This reaction is inferred from the properties of the human enzyme overexpressed in mouse cells (Mugabo et al. 2016). The enzyme is inferred to function as a homodimer with one Mg++ ion bound to each subunit, from the properties of the mouse enzyme (Seifried et al. 2014). Al-Maas et al. (2022a,b) hypothesize that PGP, by dissipating glucose-derived glycerol in the liver and pancreas, may play a role in minimizing the effects of hyperglycemia. In the male gonad, PGP activity may be required for normal spermatogenesis (Oppong et al. 2024).
Where:
  G3P = sn-glycerol 3-phosphate(2-)
  PGP:Mg2+ dimer = complex of 2 PGP:Mg2+
  PGP:Mg2+ = complex of Mg2+, PGP
PMID: 36198384, 35272070, 39542419, 26755581, 24338473

(2) CPNEs bind PL
Equation: PL + CPNEs → CPNEs:PL
Compartment: plasma membrane
Catalysed by: CPNEs, protein-membrane adaptor activity
Activators (+): Ca2+ [cytosol]
Copine 1, 3, 6 and 7 (CPNE1,3,6,7) are a family of calcium-dependent phospholipid-binding proteins thought to be involved in membrane trafficking processes. They contain two C2 domains, one each for the Ca2+- and phospholipid-binding properties (Creutz et al. 1998, Tomsig & Creutz 2002).
Where:
  PL = phospholipid
  CPNEs = any of CPNE1, CPNE3, CPNE6, CPNE7
  CPNEs:PL = complex of PL, CPNEs
PMID: 12440769, 9430674

(3) AGK:Mg2+ phosphorylates MAG, DAG
Equation: ATP + MAG,DAG → LPA,PA + ADP
Compartment: mitochondrial intermembrane space
Catalysed by: AGK:Mg2+ [mitochondrial outer membrane], acylglycerol kinase activity (EC 2.7.1.94)
The bioactive phospholipids lysophosphatidic acid (LPA) and phosphatidic acid (PA) regulate processes related to cancer pathogenesis. Mitochondrial acylglycerol kinase (AGK) can phosphorylate both monoacylglycerol (MAG) and diacylglycerol (DAG) in the mitochondrial intermembrane space to form LPA and PA, respectively thus may play an important role in the pathophysiology of certain cancers (Bektas et al. 2005). AGK is mitochondrial outer membrane-bound (Hung et al. 2014) and requires Mg2+ as cofactor.
Defects in AGK can cause mitochondrial DNA depletion syndrome 10 (MTDPS10 aka Sengers syndrome; MIM:212350), an autosomal recessive mitochondrial disorder characterized by congenital cataracts, hypertrophic cardiomyopathy, skeletal myopathy, exercise intolerance, and lactic acidosis. Mental development is normal, but affected individuals may die early from cardiomyopathy (Sengers et al. 1975, Mayr et al. 2012).
Where:
  MAG,DAG = any of DAG, MAG
  DAG = 1,2-diacyl-sn-glycerol
  MAG = monoacylglycerol
  LPA,PA = any of LPA, PA
  LPA = 1-octadec-9-enoylglycero-3-phosphate
  PA = phosphatidate(2-)
  AGK:Mg2+ = complex of AGK, Mg2+
PMID: 15939762, 22284826, 1168700, 25002142

Participating genes (sub-pathways included) (129): ABHD3, ABHD4, ACHE, ACP6, AGK, AGPAT1, AGPAT2, AGPAT3, AGPAT4, AGPAT5, ALPI, AWAT2, BCHE, CDIPT, CDS1, CDS2, CEPT1, CHAT, CHKA, CHKB, CHPT1, CPNE1, CPNE3, CPNE6, CPNE7, CRLS1, CSNK2A1, CSNK2A2, CSNK2B, DDHD1, DDHD2, DGAT1, DGAT2, DGAT2L6, ETNK1, ETNK2, ETNPPL, GNPAT, GPAM, GPAT2, GPAT3, GPAT4, GPCPD1, GPD1, GPD1L, GPD2, HADHA, HADHB, LCLAT1, LIPH, LIPI, LPCAT1, LPCAT2, LPCAT3, LPCAT4, LPGAT1, LPIN1, LPIN2, LPIN3, MBOAT1, MBOAT2, MBOAT7, MFSD2A, MGLL, MIGA1, MIGA2, OSBPL10, OSBPL5, OSBPL8, PCTP, PCYT1A, PCYT1B, PCYT2, PEMT, PGP, PGS1, PHOSPHO1, PISD, PITPNB, PITPNM1, PITPNM2, PITPNM3, PLA1A, PLA2G10, PLA2G12A, PLA2G15, PLA2G1B, PLA2G2A, PLA2G2D, PLA2G2E, PLA2G2F, PLA2G3, PLA2G4A, PLA2G4B, PLA2G4C, PLA2G4D, PLA2G4E, PLA2G4F, PLA2G5, PLA2G6, PLA2R1, PLAAT1, PLAAT2, PLAAT3, PLAAT4, PLAAT5, PLB1, PLBD1, PLD1, PLD2, PLD3, PLD4, PLD6, PNPLA2, PNPLA3, PNPLA8, PTDSS1, PTDSS2, PTPMT1, SELENOI, SLC44A1, SLC44A2, SLC44A3, SLC44A4, SLC44A5, STARD10, STARD7, TAFAZZIN, TMEM86B

Pathway: Glycerophospholipid biosynthesis
Reactome R-HSA-1483206; GO: glycerophospholipid biosynthetic process (GO:0046474)

Parent pathway: Phospholipid metabolism
Contains the pathways:
- Synthesis of PG (followed by: Acyl chain remodelling of PG)
- Acyl chain remodelling of PG
- Acyl chain remodelling of PC
- Acyl chain remodelling of PI
- Synthesis of PA
- Acyl chain remodeling of DAG and TAG
- Synthesis of PS
- Synthesis of PI
- Acyl chain remodelling of PE
- Acyl chain remodelling of PS
- Hydrolysis of LPC
- Hydrolysis of LPE
- Synthesis of PC
- Synthesis of BMP
- Synthesis of CL
- Acyl chain remodeling of CL
- Synthesis of PE
- PI and PC transport between ER and Golgi membranes

Glycerophospholipids are important structural and functional components of biological membranes and constituents of serum lipoproteins and the pulmonary surfactant. In addition, glycerophospholipids act as precursors of lipid mediators such as platelet-activating factor and eicosanoids. Cellular membranes contains a distinct composition of various glycerophospholipids such as phosphatidic acid (PA), phosphatidylcholine (PC), phosphatidylethanolamine (PE), phosphatidylserine (PS), phosphatidylglycerol (PG), phosphatidylinositol (PI), cardiolipin (CL), lysophosphatidic acid (LPA) and lysobisphosphatidic acid (also known as bis(monoacylglycerol) hydrogen phosphate - BMP).
Glycerophospholipids are first formed by the de novo (Kennedy) pathway using fatty acids activated as acyl-CoA donors. However, the acyl groups of glycerophospholipids are highly diverse and distributed in an asymmetric manner. Saturated and monounsaturated fatty acids are usually esterified at the sn-1 position, whereas polyunsaturated acyl groups are esterified at the sn-2 position. Subsequent acyl chain remodeling (Lands cycle) generates the diverse glycerophospholipid composition and asymmetry characteristic of cell membranes.
In the de novo pathway of glycerophospholipid biosynthesis, lysophosphatidic acid (LPA) is initially formed from glycerol 3-phosphate (G3P). Next, LPA is converted to PA by a LPA acyltransferase (AGPAT, also known as LPAAT), then PA is metabolized into two types of glycerol derivatives. The first is diacylglycerol (DAG) which is converted to triacylglycerol (TAG), PC, and PE. Subsequently, PS is synthesized from PC or PE. The second is cytidine diphosphate-diacylglycerol (CDP-DAG), which is processed into PI, PG, CL, and BMP. Each glycerophospholipid is involved in acyl chain remodeling via cleavage by phospholipases followed by reacylation by an acyltransferase.
Most of the glycerophospholipids are synthesized at the endoplasmic reticulum (ER), however, some, most notably cardiolipin, and BMP are synthesized in the mitochondrial and endosomal membranes respectively. Since the most of the glycerophospholipids are found in all membrane compartments, there must be extensive network of transport of glycerophospholipids from one membrane compartment to another via various mechanisms including diffusion through the cytosol, formation of transportation complexes, and diffusion via membrane contact sites (MCS) (Osman et al. 2011, Lebiedzinska et al. 2009, Lev 2010, Scherer & Schmitz 2011, Orso et al. 2011, Hermansson et al. 2011, Vance & Vance 2008).
PMID: 21704024, 21683693, 20823909, 21220505, 21382416, 19703651